MNXR94820: 2 oxoadipate transport out of mitochondria via diffusion

Reaction: 2-oxoadipate (MNXM263) [side 1] = 2-oxoadipate (MNXM263) [side 2]
Mass and charge balanced. Transport between compartments.

The same reaction in each source database:
- BiGG 2OXOADPtim (2 oxoadipate transport out of mitochondria via diffusion): 2 Oxoadipate C6H6O5 [cytosol] = 2 Oxoadipate C6H6O5 [mitochondrion]
- BiGG EX_2oxoadp_e (Exchange of 2-Oxoadipate): 2 Oxoadipate C6H6O5 [model boundary] = 2 Oxoadipate C6H6O5 [extracellular]
- ModelSEED rxn09803 (Transport of 2-oxoadipate, mitochondrial; 2-oxoadipate transport via diffusion; Transport of 2-oxoadipate; U129): 2-Oxoadipate [outside] = 2-Oxoadipate [inside]
